slc40a1 (ZFIN:ZDB-GENE-000511-8)
Organism: Danio rerio
Type: Gene Ontology causal activity model

Annotated activities:
- slc40a1 has iron ion transmembrane transporter activity [mutant phenotype: PMID 15902304]
- slc40a1 acts causally upstream of or within iron ion transport [mutant phenotype: PMID 15902304]
- slc40a1 acts causally upstream of or within intracellular iron ion homeostasis [mutant phenotype: PMID 27184405]
- slc40a1 acts causally upstream of or within response to iron ion [direct assay: PMID 18987288]
- slc40a1 acts causally upstream of or within bone mineralization [mutant phenotype: PMID 27184405]
- slc40a1 acts causally upstream of or within nucleate erythrocyte maturation [mutant phenotype: PMID 15902304]
- slc40a1 acts causally upstream of or within response to copper ion [direct assay: PMID 18987288]
- slc40a1 acts causally upstream of or within embryonic hemopoiesis [mutant phenotype: PMID 9007251]
- slc40a1 acts causally upstream of or within hemoglobin biosynthetic process [mutant phenotype: PMID 15902304]
Other statements:
- slc40a1 (located in membrane) [sequence similarity: PMID 10693807]